Regulon: FMN regulon
Species: Thermoanaerobacter tengcongensis MB4
Database: RegPrecise 3
Biological process: Riboflavin biosynthesis
Effector: Flavin mononucleotide
Regulator family: RF00050
Regulog: FMN - Thermoanaerobacterales
Regulator type: RNA regulatory element
Size: 1 genes in 1 operons
Method: comparative genomics reconstruction; positions are relative to the first gene's start codon

Regulated operons:
- ribU. Element: AAAATCTTCGGGGCA... at -217 (score 121.3). Genes: ribU (TTE0534): Substrate-specific component RibU of riboflavin ECF transporter.
